MNXR121430: reaction in the MetaNetX namespace

Reaction: (-)-8-Demethylmaritidine + Acceptor = (10bR,4aS)-noroxomaritidine + a reduced two electron carrier
Not balanced or not checked.

The same reaction in each source database:
- MetaCyc RXN-18133: (-)-8-demethylmaritidine + an oxidized electron carrier <= (4aS,10bR)-noroxomaritidine + a reduced two electron carrier
- ModelSEED rxn42763: (-)-8-Demethylmaritidine + Acceptor = Donor-H2 + (4aS,10bR)-noroxomaritidine
